Chlortetracycline (cpd03978) in ModelSEED biochemistry

formula C22H22ClN2O8, charge -1, mass 477.0; SMILES C[NH+](C)[C@@H]1C([O-])=C(C(N)=O)C(=O)[C@@]2(O)C([O-])=C3C(=O)c4c(O)ccc(Cl)c4[C@@](C)(O)[C@H]3C[C@@H]12; InChIKey CYDMQBQPVICBEU-XRNKAMNCSA-M

Synonyms: (5S,5aS,6aS,7S,10aS)-9-carbamoyl-4-chloro-7-(dimethylazaniumyl)-5,10a,11-trihydroxy-5-methyl-10,12-dioxo-5,5a,6,6a,7,10,10a,12-octahydrotetracene-1,8-bis(olate); 7-Chlorotetracycline; 7-chlorotetracycline; Aureomycin; aureomycin; chlorotetracycline

KEGG C06571; MetaCyc CPD-19258; ChEBI 133598

Formed in:
- NADPH + O2 + H+ + 4-Dedimethylamine-4-oxo-anhydro-7-Cl-tetracycline + 2 Activated methyl group + Amino group donor <=> H2O + NADP + Chlortetracycline (rxn06916)
- NADPH + 5a,11a-Dehydrochlortetracycline <=> NADP + Chlortetracycline (rxn16056)
- O2 + Cl- + FADH2 + Tetracycline => 2 H2O + FAD + Chlortetracycline (rxn47665, EC 1.14.19.49)
Consumed in:
- NADPH + O2 + 3 H+ + Chlortetracycline => H2O + NADP + CO + (1S,10S,10aS)-3-(CONH2)-9-Cl-1-(Me2N)-3,3a,4,10-(HO)4-10-Me-2,5-dioxo-1H,10aH,11H,11aH-cyclopenta[b]anthracen-6-olate (rxn55058)